Organism: Bacillus licheniformis DSM 13
Source: RegPrecise 3
Regulator type: Transcription factor
Regulation mode: activator
Size: 8 genes in 2 operons
Method: comparative genomics reconstruction; positions are relative to the first gene's start codon

Regulated operons:
Operon mdxE-mdxF-mdxG-malA-malK-malL-pgcM
  Site: TCTGTTACCGGTAACAGG at -92 (score 6.1)
  mdxE (BLi00659): Maltose/Maltodextrin ABC transporter, substrate binding protein
  mdxF (BLi00660): Maltose/Maltodextrin ABC transporter, permease protein
  mdxG (BLi00661): Maltose/Maltodextrin ABC transporter, permease protein
  malA (BLi00662): Putative maltodextrin utilization protein
  malK (BLi00663): Maltose phosphorylase (EC 2.4.1.8)
  malL (BLi00664): Oligo-1,4-1,6-alpha-glucosidase (sucrase-maltase-isomaltase)
  pgcM (BLi00665): Beta-phosphoglucomutase (EC 5.4.2.6)
Operon mdxD
  Site: TCTGTTACCGTTAACAGC at -105 (score 5.8)
  mdxD (BLi00658): Intracellular maltogenic amylase

Regulon: MdxR regulon
Biological process: Maltodextrin utilization; Maltose utilization
Effector: Maltose
Regulator family: LacI
Regulator locus tag: BLi00657
Regulog: MdxR - Bacillales
